Curated chemical-gene interactions, Comparative Toxicogenomics Database
Organism: Rattus norvegicus

Effects on cell and tissue processes:
- Acetylcysteine inhibits the reaction [the compound results in increased membrane lipid catabolic process], in Kidney (PMID 18423961)
- the compound results in increased membrane lipid catabolic process, in Kidney (PMID 18423961)
- Acetylcysteine inhibits the reaction [the compound results in increased response to oxidative stress], in Kidney (PMID 18423961)
- the compound results in increased response to oxidative stress, in Kidney (PMID 18423961)

Compound: Oxalates (MeSH D010070)
